A human disease entry

## Genes
  (CTLN1) ASS1 (argininosuccinate synthase 1)
  (CTLN2) SLC25A13 (solute carrier family 25 member 13)

## Pathways
  Arginine biosynthesis (hsa00220)

## Networks
  Urea cycle (nt06010)

## Drugs
  Sodium phenylbutyrate

The disease described above: Citrullinemia
KEGG disease H00185
Category: Inherited metabolic disorder

Citrullinemia (CTLN) is an autosomal recessive disease caused by a deficiency of argininosuccinate synthetase/citrin and characterized primarily by elevated serum and urine citrulline levels.

## Parent group
  Primary hyperammonemia (Urea cycle disorders)

## Subgroups
  Argininosuccinate synthase deficiency (CTLN1)
  Citrin deficiency (CTLN2)

## Classification
  Human diseases in ICD-11 classification > 05 Endocrine, nutritional or metabolic diseases > Metabolic disorders > Inborn errors of metabolism > 5C50  Inborn errors of amino acid or other organic acid metabolism
  Pathway-based classification of diseases > Amino acid metabolism > nt06010  Urea cycle

## Cross-references
  ICD-11: 5C50.A3
  MeSH: D020159
  OMIM: 215700 603471 605814

## References
  Berning C et al. Investigation of citrullinemia type I variants by in vitro expression studies. Hum Mutat 29:1222-7 (2008) PMID:18473344 [ASS1]
  Saheki T et al. Adult-onset type II citrullinemia and idiopathic neonatal hepatitis caused by citrin deficiency: involvement of the aspartate glutamate carrier for urea synthesis and maintenance of the urea cycle. Mol Genet Metab 81 Suppl 1:S20-6 (2004) PMID:15050970 [SLC25A13]
  Tamamori A et al. Neonatal intrahepatic cholestasis caused by citrin deficiency: severe hepatic dysfunction in an infant requiring liver transplantation. Eur J Pediatr 161:609-13 (2002) PMID:12424587 [SLC25A13]
